# Benserazide (USAN/INN)
KEGG drug D03082

Properties:
- Formula: C10H15N3O5
- Exact mass: 257.1012
- Mol weight: 257.24

Efficacy:
- Antiparkinsonian, Decarboxylase inhibitor

Targets:
- DDC

Pathways of the targets:
- Serotonergic synapse (hsa04726)
- Dopaminergic synapse (hsa04728)

Class:
- Cardiovascular agent
- DG01617  Catecholamine synthesis inhibitors

Classification:
- Drug groups > Cardiovascular agent > DG01617  Catecholamine synthesis inhibitors > DG01296  Benserazide
- Target-based classification of drugs > Enzymes > Lyases (EC4) > Carboxy-lyases > DDC

Comment:
- Peripheral aromatic L-amino acid decarboxylase inhibitors (DCI)
- Chemical structure group: DG01296

Cross-references:
- CAS: 322-35-0
- PubChem: 17397237
- ChEBI: 64187
- LigandBox: D03082
- J-GLOBAL: J276.221H
